Organism: Homo sapiens
Source: CollecTRI2
Regulator class: DNA-binding transcription factor
Content: signed links from curated resources and from text mining of abstracts (ExTRI2); counts in brackets are statements of an increase or a decrease

Activated targets (1):
- CTNNB1 (catenin beta 1): ExTRI2 (3 up, 0 down); PMID 26455321

Regulator: JRK (Jrk helix-turn-helix protein)
